Curated chemical-gene interactions, Comparative Toxicogenomics Database
Organism: Mus musculus

Effects on cell and tissue processes:
- [Doxorubicin affects pyruvate metabolic process] which affects the abundance of the compound, in Serum (PMID 36587877)
- fuzi drug herbal affects the reaction [[Doxorubicin affects pyruvate metabolic process] which affects the abundance of the compound], in Serum (PMID 36587877)
- [Huang Qi co-treated with fuzi drug herbal] affects the reaction [[Doxorubicin affects pyruvate metabolic process] which affects the abundance of the compound], in Serum (PMID 36587877)

Compound: phenylpyruvic acid (MeSH C031606)
